Caption: Simplified phytosterol biosynthetic pathway in plants. Solid and dashed arrows indicate single and multiple biosynthetic steps, respectively. Adapted from Benveniste (2002), Schaller (2003). HMGS HMG-CoA synthase, HMGR HMG-CoA reductase, SMT1 C-24 sterol methyltransferase 1, SMT2 C-24 sterol methyltransferase 2
Paper: Genetic variation and inheritance of phytosterol and oil content in a doubled haploid population derived from the winter oilseed rape Sansibar × Oase cross. Lishia Teh, et al. Theor Appl Genet. 2016;129:181-199. PMC4703628, F1
Pathway figure: Simplified phytosterol biosynthetic pathway in plants
